EC 1.13.12.24: calcium-regulated photoprotein

Reaction catalysed:
- apo-[aequorin] + coelenterazine + 3 Ca(2+) + O2 = excited state-[aequorin] + CO2
Other names: aequorin; berovin; Ca(2+)-regulated photoprotein; calcium-activated photoprotein; clytin; halistaurin; mitrocomin; mnemiopsin; obelin; vialidin
Comments:
- Ca(2+)-regulated photoproteins are found in a variety of bioluminescent marine organisms, mostly coelenterates, and are responsible for their light emission.
- The best studied enzyme is from the jellyfish Aequorea victoria.
- The enzyme tightly binds the imidazolopyrazinone derivative coelenterazine, which is then peroxidized by oxygen.
- The hydroperoxide is stably bound until three Ca(2+) ions bind to the protein, inducing a structural change that results in the formation of a 1,2-dioxetan-3-one ring, followed by decarboxylation and generation of a protein-bound coelenteramide in an excited state.
- The calcium-bound protein-product complex is known as a blue fluorescent protein.
- In vivo the energy is transferred to a green fluorescent protein (GFP) by Foerster resonance energy transfer.
- In vitro, in the absence of GFP, coelenteramide emits a photon of blue light while returning to its ground state.
Class: Oxidoreductases (EC 1.-.-.-) > Acting on single donors with incorporation of molecular oxygen (oxygenases). The oxygen incorporated need not be derived from O2 (EC 1.13.-.-) > With incorporation of one atom of oxygen (internal monooxygenases or internal mixed function oxidases) (EC 1.13.12.-)
Rhea reactions: apo-[aequorin] + coelenterazine + 3 Ca(2+) + O2 = excited state-[aequorin] + CO2 (RHEA:24960)
